# DVU2934 regulon

Organism: Desulfovibrio vulgaris Hildenborough
Source: RegPrecise 3
Regulator type: Transcription factor
Regulation mode: activator
Size: 1 genes in 1 operons
Method: comparative genomics reconstruction; positions are relative to the first gene's start codon

Regulated operons:
- lpxC. Sites: TGTGCAGAACACACA at -135 (score 3.9); TGCGTGGATGACACA at -117 (score 3.9); TGTTTATTTACAGCA at -73 (score 4.5). Genes: lpxC (DVU2917): UDP-3-0-acyl N-acetylglucosamine deacetylase.

Regulator family: Fis
Regulator locus tag: DVU2934
Regulog: DVU2934 - Desulfovibrionales
